Caption: The compare analysis for oxocarboxylic metabolic pathway.
Paper: Gut Microbiota Profiles in Dairy Cattle from Highland and Coastal Regions Using Shotgun Metagenomic Approach. Bambang Waluyo Hadi Eko Prasetiyono, et al. Biomed Res Int. 2022;2022:3659052. PMC9481326, F4
Pathway figure: Gut Microbiota Profiles in Dairy Cattle from Highland and Coastal Regions Using Shotgun Metagenomic Approach
